Organism: Homo sapiens
Assembly: Hetero 24-mer

Components:
messenger RNA (CHEBI:33699)
EIF4A3 (Eukaryotic initiation factor 4A-III, UniProt P38919), 6 copies
MAGOH (Protein mago nashi homolog, UniProt P61326), 6 copies
ALYREF (THO complex subunit 4, UniProt Q86V81), 6 copies
RBM8A (RNA-binding protein 8A, UniProt Q9Y5S9), 6 copies

EC: 3.6.4.13
Rhea reactions: RHEA:13065
PDB structures: 7ZNJ
Evidence: physical interaction evidence used in manual assertion (ECO:0000353); emdb:EMD-14803
References: PMID 37020021, PMID 32517083, PMID 35406756

Complex: ALYREF-binding exon junction complex
Complex Portal accession: CPX-9481
Also called: ALYREF-EJC complex; THOC4-EJC complex

Exon junction complexes (EJCs) are multi-protein complexes (CPX-680,CPX-682, CPX-1941, CPX-1942) that help regulate mRNA metabolism. There are on average eight EJC binding sites per human mRNA, making them a major component of mature ribonucleoprotein complexes (mRNPs). EJCs selectively bind mRNPs through close association with the transcription-export complex (TREX) complex (CPX-2488, CPX-7261). TREX selectively recognizes mRNPs through its subunits ALYREF (this complex) and DDX39B. ALYREF is initially recruited by the Nuclear cap binding complex (CPX-1427) but its binding to the mRNA relies on the splicing and deposition of EJCs. EJC's and their auxiliary factors have considerable influence over the nonsense mediated mRNA decay pathway and their dysfunction is thought to be implicated in developmental and neurological diseases.

Properties: EJCs are dynamic structures consisting of three core factors: EIF4A3, the main RNA-binding component, MAGOH and RBM8A, as well as several transiently interacting proteins which vary according to the cellular context and gene expression step. Six copies of ALYREF-EJC-RNA (protomers 1-6) form a ring via conserved, multivalent ALYREF-EJC interactions. Each RNA protomer contributes one EJC-EJC and three ALYREF-EJC interfaces (a-d). Multivalent ALYREF-EJC interactions are thought to contribute to specific mRNP recognition: 1) EJC-EJC interface-a forms between the EJC subunit EIF4A3 N-terminus of protomer-1 and subunit RBM8A of protomer-2, 2) ALYREF-EJC interface-b contains the ALYREF WxHD element (protomers-1) that binds its own complex’s EIF4A3, 3) Interfaces-c and -d involve two surfaces on opposite sides of the ALYREF RNA recognition motif (RRM) which binds to one side of MAGOH of protomer-2 (interface-c) and on the other side inserts itself into an EIF4A3-MAGOH cavity in protomer-3 (interface-d) through extended ALYREF loops and a conserved Arg-144 residue.

Gene Ontology: RNA helicase activity (GO:0003724); ATP binding (GO:0005524); exon-exon junction complex (GO:0035145); mRNA export from nucleus (GO:0006406); single-stranded RNA binding (GO:0003727); regulation of nuclear-transcribed mRNA catabolic process, nonsense-mediated decay (GO:2000622); mRNA metabolic process (GO:0016071)